MNXR130850: homoaconitate hydratase

Reaction: Homo(3)-citrate = cis-(homo)3aconitate + H2O
Not balanced or not checked.
Compounds:
- Homo(3)-citrate (MNXM167932; sabiorkM:27089)
- cis-(homo)3aconitate (MNXM5673; chebi:72712), C9H9O6, charge -3, SMILES O=C([O-])/C=C(/CCCCC(=O)[O-])C(=O)[O-]
- H2O (WATER; mnx:WATER), H2O, charge 0, SMILES [H]O[H]
EC numbers: 4.2.1.36 (homoaconitate hydratase)

The same reaction in each source database:
- SABIO-RK 11849: H2O + cis-Homo(3)-aconitate = Homo(3)-citrate
